BICRAL (KIAA0240)
Signalling relations curated in SPIKE. Organism: Homo sapiens.

Upstream: ATM regulates (effect not stated) BICRAL by phosphorylation
Interacts with: DTNBP1 (Y2H) [PMID 17145710]; CDC5L (Y2H) [PMID 17145710]; NFYC (Y2H) [PMID 20936779]